EC 1.1.3.39: nucleoside oxidase (H2O2-forming) (BRENDA)

Protein in Elizabethkingia meningoseptica: studied in [Koga 1999, Koga 1997]
Natural substrates and products in Elizabethkingia meningoseptica: inosine + 2 O2 + H2O -> 9-riburonosylinosine + 2 H2O2 [Koga 1999]; 2'-deoxyadenosine + 2 O2 + H2O -> 2'-deoxy-9-riburonosyladenine + 2 H2O2 [Koga 1997]; 2'-deoxycytidine + 2 O2 + H2O -> 2'-deoxy-1-riburonosylcytosine + 2 H2O2 (26% of the activity of adenosine) [Koga 1997]; 2'-deoxyguanosine + 2 O2 + H2O -> 2'-deoxy-9-riburonosylguanine + 2 H2O2 (40% of the activity of adenosine) [Koga 1997]; adenosine + O2 -> 9-riburonosyladenine + H2O2 [Koga 1997]; cytidine + 2 O2 + H2O -> 1-riburonosylcytosine + 2 H2O2 (50% of the activity of adenosine) [Koga 1997]; guanosine + 2 O2 + H2O -> 9-riburonosylguanine + 2 H2O2 [Koga 1997]; thymidine + 2 O2 + H2O -> 1-(2-deoxyriburonosyl)thymine + 2 H2O2 [Koga 1997]; uridine + 2 O2 + H2O -> 1-riburonosyluracil + 2 H2O2 [Koga 1997]
Substrates and products in Elizabethkingia meningoseptica: 1,N6-ethenoadenosine + O2 -> 9-riburonosyl-1,N6-ethenoadenine + H2O2 (56% of the activity compared to adenosine) [Koga 1997]; 2'-deoxy-1-methyladenosine hydrochloride + O2 -> 2'-deoxy-9-riburonosyl-1-methyladenine hydrochloride + H2O2 [Koga 1997]; 2'-tosyladenosine + O2 -> 2'-tosyl-9-riburonosyladenine + H2O2 (low activity) [Koga 1997]; 6-(gamma,gamma-dimethylallylamino)purine riboside + O2 -> riburonosyl-6-(gamma,gamma-dimethylallylamino)purine + H2O2 [Koga 1997]; 6-benzylaminopurine riboside + O2 -> riburonosyl-6-benzylaminopurine + H2O2 [Koga 1997]; 6-mercaptopurine arabinoside + O2 -> arabinorosyl 6-mercaptopurine + H2O2 (40% of the activity compared to adenosine) [Koga 1997]; 6-mercaptopurine riboside + O2 -> riburonosyl-6-mercaptopurine + H2O2 [Koga 1997]; 8-bromoadenosine + O2 -> 8-bromo-9-riburonosyladenine + H2O2 (49% of the activity compared to adenosine) [Koga 1997]; adenine-9-beta-D-arabinofuranoside + O2 -> 9-beta-D-arabinofuranuronosyladenine + H2O2 (60% of the activity compared to adenosine) [Koga 1997]; adenine-9-beta-D-arabinofuranoside + O2 <=> 9-beta-D-arabinofuranuronosyladenine + H2O2 (60% activity compared to adenosine) [Koga 1997]; adenosine-N'-oxide + O2 -> riburonosyl-adenine-N'-oxide + H2O2 [Koga 1997]; formycin B + O2 -> (5S)-2,5-anhydro-5-(7-oxo-4,7-dihydro-1H-pyrazolo[4,3-d]pyrimidin-3-yl)-L-ribonic acid + H2O2 [Koga 1997]; guanine-9-beta-D-arabinofuranoside + O2 -> 9-beta-D-arabinofuranuronosylguanine + H2O2 (70% of the activity compared to adenosine) [Koga 1997]; hypoxanthine-9-beta-D-arabinofuranoside + O2 -> 9-beta-D-arabinofuranuronosylhypoxanthine + H2O2 (49% of the activity compared to adenosine) [Koga 1997]; inosine + 2 O2 + H2O -> 9-riburonosylinosine + 2 H2O2 [Koga 1997]; kinetin riboside + O2 -> D-ribofuranuronosylkinetin + H2O2 [Koga 1997]; N-benzoyl-2'-deoxyadenosine + O2 -> 9-riburonosyl-N-benzoyl-2'-deoxyadenosine + H2O2 [Koga 1997]; ribavirin + O2 -> 1-(beta-D-ribofuranuronosyl)-1H-1,2,4-triazole-3-carboxamide + H2O2 (low activity) [Koga 1997]; tubercidin + O2 -> 7-(beta-D-ribo-pentodialdo-1,4-furanosyl)-7H-pyrrolo[2,3-d]pyrimidin-4-amine + H2O2 [Koga 1997]
Cofactors in Elizabethkingia meningoseptica: FAD (3 mol FAD/mol enzyme, covalently bound) [Koga 1997]
Inhibitors (-) in Elizabethkingia meningoseptica: 3'-azido-3'-deoxythymidine (50% inhibition of inosine oxidation at 3.7 mM) [Koga 1997]; 5-aminoimidazole-4-carboxamide-1-beta-D-ribofuranoside (50% uncompetitive inhibition of inosine oxidation at 0.13 mM) [Koga 1997]; 8-hydroxyquinoline (50% inhibition at 2 mM) [Koga 1997]; Bredinin (50% inhibition of inosine oxidation at 0.022 mM) [Koga 1997]; Hg2+ (22% inhibition at 2 mM) [Koga 1997]; Hydroxylamine hydrochloride (58% inhibition at 2 mM) [Koga 1997]; iodoacetate (44% inhibition at 2 mM) [Koga 1997]; N-ethylmaleimide (49% inhibition at 2 mM) [Koga 1997]; NaCN (41% inhibition at 2 mM) [Koga 1997]; NaN3 (12% inhib ition at 2 mM) [Koga 1997]; Pb2+ (90% inhibition at 2 mM) [Koga 1997]; phenylhydrazine (92.5% inhibition at 2 mM) [Koga 1997]; puromycin aminonucleoside (50% inhibition of inosine oxidation at 0.67 mM) [Koga 1997]; Semicarbazide (72% inhibition at 2 mM) [Koga 1997]; Sn2+ (94% inhibition at 2 mM) [Koga 1997]
KM in Elizabethkingia meningoseptica: 0.016 mM for 2'-deoxyguanosine [Koga 1997]; 0.02 mM for 2'-deoxyadenosine [Koga 1997]; 0.021 mM for guanosine [Koga 1997]; 0.024 mM for adenine-9-beta-D-arabinofuranoside [Koga 1997]; 0.035 mM for 6-mercaptopurine arabinoside [Koga 1997]; 0.048 mM for adenosine [Koga 1997]; 0.05 mM for thymidine [Koga 1997]; 0.05 mM for tubercidin [Koga 1997]; 0.072 mM for Inosine [Koga 1997]; 0.08 mM for uridine [Koga 1997]; 0.28 mM for cytidine [Koga 1997]; 0.32 mM for 2'-deoxycytidine [Koga 1997]
Specific activity in Elizabethkingia meningoseptica: 91.8 µmol/min/mg [Koga 1997]
Source tissue in Elizabethkingia meningoseptica: cell culture (enhanced production of H2O2-forming nucleoside oxidase by addition of Fe2+, Fe3+ and Cu2+ to the culture medium) [Koga 1999]; cell culture [Koga 1997]
Post-translational modification in Elizabethkingia meningoseptica: heme-containing flavoprotein, 6.5 mol protoheme/mol enzyme [Koga 1997]
Subunits in Elizabethkingia meningoseptica: tetramer (1 * 81000 + 1 * 69000 + 1 * 33000 + 1 * 16000, SDS-PAGE) [Koga 1997]
Molecular weight in Elizabethkingia meningoseptica: 16000 Da (1 * 81000 + 1 * 69000 + 1 * 33000 + 1 * 16000, SDS-PAGE) [Koga 1997]; 33000 Da (1 * 81000 + 1 * 69000 + 1 * 33000 + 1 * 16000, SDS-PAGE) [Koga 1997]; 69000 Da (1 * 81000 + 1 * 69000 + 1 * 33000 + 1 * 16000, SDS-PAGE) [Koga 1997]; 81000 Da (1 * 81000 + 1 * 69000 + 1 * 33000 + 1 * 16000, SDS-PAGE) [Koga 1997]; 500000 Da (gel filtration) [Koga 1997]
pH optimum in Elizabethkingia meningoseptica: 6.5-7 (oxidation of inosine) [Koga 1997]
Temperature optimum in Elizabethkingia meningoseptica: 55 °C (oxidation of inosine) [Koga 1997]
pH stability in Elizabethkingia meningoseptica: 6.5-8 (stable within) [Koga 1997]
Thermal stability in Elizabethkingia meningoseptica: 60 °C (stable below) [Koga 1997]
Purification in Elizabethkingia meningoseptica: to homogeneity, chromatography techniques [Koga 1997]

Protein in Elizabethkingia meningoseptica T-2799: studied in [Koga 1997]
Substrates and products in Elizabethkingia meningoseptica T-2799: 6-mercaptopurine arabinoside + O2 -> arabinorosyl 6-mercaptopurine + H2O2 (40% of the activity compared to adenosine) [Koga 1997]; adenine-9-beta-D-arabinofuranoside + O2 -> 9-beta-D-arabinofuranuronosyladenine + H2O2 (60% of the activity compared to adenosine) [Koga 1997]; adenine-9-beta-D-arabinofuranoside + O2 <=> 9-beta-D-arabinofuranuronosyladenine + H2O2 (60% activity compared to adenosine) [Koga 1997]; guanine-9-beta-D-arabinofuranoside + O2 -> 9-beta-D-arabinofuranuronosylguanine + H2O2 (70% of the activity compared to adenosine) [Koga 1997]; hypoxanthine-9-beta-D-arabinofuranoside + O2 -> 9-beta-D-arabinofuranuronosylhypoxanthine + H2O2 (49% of the activity compared to adenosine) [Koga 1997]

References:
[Koga 1999] Koga, S.; Ogawa, J.; Choi, Y.M.; Shimizu, S. Coordinate induction of peroxidase and H2O2-forming nucleoside oxidase in Flavobacterium meningosepticum (1999), FEMS Microbiol. Lett., 175, 113-117.
[Koga 1997] Koga, S.; Ogawa, J.; Cheng, L.Y.; Choi, Y.M.; Yamada, H.; Shimizu, S. Nuceloside oxidase, a hydrogen peroxide-forming oxidase, from Flavobacterium meningosepticum (1997), Appl. Environ. Microbiol., 63, 4282-4286.